Beta-D-Galactosides (cpd22447) in ModelSEED biochemistry

formula C6H11O6R, charge 0; SMILES *O[C@@H]1O[C@H](CO)[C@H](O)[C@H](O)[C@H]1O

Synonyms: beta-D-galactoside

MetaCyc Beta-D-Galactosides

Consumed in:
- Acetyl-CoA + Beta-D-Galactosides <=> CoA + 6-Acetyl-Beta-D-Galactosides (rxn19743, EC 2.3.1.18)
- CMP-N-acetylneuraminate + Beta-D-Galactosides <=> CMP + H+ + alpha-N-Acetylneuraminyl-2,6-beta-D-galactosyl-1,4-N-acetyl-beta-D- glucosamine (rxn40546, EC 2.4.99.1)
- Acetyl-CoA + Beta-D-Galactosides <=> CoA (rxn41111, EC 2.3.1.18)
- H2O + Beta-D-Galactosides <=> Galactose + Non-Galactosylated-Galactose-Acceptors (rxn43146)